(2E,9Z,12Z)-octadecatrienoyl-CoA (cpd40889) in ModelSEED biochemistry

formula C39H60N7O17P3S, charge -4; SMILES CCCCC/C=C\C/C=C\CCCCC/C=C/C(=O)SCCNC(=O)CCNC(=O)[C@H](O)C(C)(C)COP(=O)([O-])OP(=O)([O-])OC[C@H]1O[C@@H](n2cnc3c(N)ncnc32)[C@H](O)[C@@H]1OP(=O)([O-])[O-]; InChIKey XNZJYLZAYIJRPB-KMRZWPGYSA-J

Synonyms: (2E,9Z,12Z)-octadecatrienoyl-coenzyme A(4-); 3'-phosphonatoadenosine 5'-{3-[(3R)-3-hydroxy-2,2-dimethyl-4-({3-[(2-{[(2E,9Z,12Z)-octadeca-2,9,12-trienoyl]sulfanyl}ethyl)amino]-3-oxopropyl}amino)-4-oxobutyl] diphosphate}

ChEBI 77558

Formed in:
- H+ + Linoleoyl-CoA + oxidized [electron-transfer flavoprotein] <=> Reduced electron-transferring flavoprotein + (2E,9Z,12Z)-octadecatrienoyl-CoA (rxn52570)
Consumed in:
- FADH2 + (2E,9Z,12Z)-octadecatrienoyl-CoA => FAD + Linoleoyl-CoA (rxn51268)